# NRP1
Organism: Homo sapiens
Protein name: Neuropilin-1

Receptors in cell-cell communication lists:
KDR (Vascular endothelial growth factor receptor 2): listed by NicheNet v2, OmniPath ligrecextra; stimulation; PMID 17222790, 32995772, 26037503, 23639442, 32274611, 11948691, 33787218, 16763549, 17145710, 11333271, 19857463
PDGFRA (Platelet-derived growth factor receptor alpha): listed by Cellinker (via LIANA), NicheNet v2
PDGFRB (Platelet-derived growth factor receptor beta): listed by Cellinker (via LIANA), NicheNet v2
FLT1 (Vascular endothelial growth factor receptor 1): listed by NicheNet v2
FLT1+KDR: listed by OmniPath ligrecextra; stimulation
FLT4+KDR: listed by OmniPath ligrecextra; stimulation
NRP1 (Neuropilin-1): listed by ConnectomeDB2025; inferred from the human pair; PMID 15695515
PLXNA1 (Plexin-A1): listed by NicheNet v2
TNFRSF11B (Tumor necrosis factor receptor superfamily member 11B): listed by NicheNet v2